Relations of Homo sapiens CA4 in HumanCyc, through Pathway Commons
These relations were computed from reaction records, so a cited paper may support only one of the underlying steps.

CA4 catalyses a step that follows the step catalysed by ALDH6A1 [PMID 10947204]; SLC4A10 [PMID 7574487, 11101628, 11172051, 11676494, 14600151, 14722772]; SLC4A5 [PMID 1311094, 2111324, 7625839, 9054574, 9235899, 9336012 and 19 more]; SLC4A8 [PMID 7574487, 11101628, 11133997, 11172051, 11676494, 14600151 and 1 more].
CA4 catalyses a step that precedes the step catalysed by BST1 [PMID 1311094, 2111324, 7625839, 8527488, 9054574, 9336012 and 15 more]; CD38 [PMID 1311094, 2111324, 7625839, 8253715, 8527488, 9054574 and 16 more]; DNM1; DNM1L; DNM2; DNM3; ENPP1; ENPP3; ENTPD1 [PMID 8529670, 8955160]; ENTPD3; ENTPD8; GAPDH; GCH1 [PMID 2500984, 8068008]; GGCX [PMID 9845520, 12475254]; LCMT2; LSG1; MTG1; NOCT [PMID 31147539]; NTPCR [PMID 17291528]; PAICS [PMID 2253271].
CA4 controls consumption of hydrogencarbonate [PMID 1311094, 2111324, 7574487, 7625839, 9054574, 9336012 and 14 more].
CA4 controls production of carbon dioxide [PMID 1311094, 2111324, 7574487, 7625839, 9054574, 9336012 and 14 more]; water [PMID 1311094, 2111324, 7574487, 7625839, 9054574, 9336012 and 14 more].